Regulon: NtrC regulon
Species: Geobacter metallireducens GS-15
Database: RegPrecise 3
Biological process: Nitrogen assimilation
Effector: Phosphorylated NtrB, signal histidine kinase
Regulator family: Fis
Regulator locus tag: Gmet_2563
Regulog: NtrC - Desulfuromonadales
Regulator type: Transcription factor
Regulation mode: activator (repressor)
Size: 10 genes in 5 operons
Method: comparative genomics reconstruction; positions are relative to the first gene's start codon

Regulated operons:
- glnB-glnA. Site: TGCTTCTGATTTGTGCA at -259 (score 4.3). Genes: glnB (Gmet_1351): Nitrogen regulatory protein P-II; glnA (Gmet_1352): Glutamine synthetase type I (EC 6.3.1.2).
- nifR-ntrB-ntrC. Site: TGCTTAAATTTTAAGCA at -46 (score 5). Genes: nifR (Gmet_2561): Predicted oxidoreductase, FAD binding; ntrB (Gmet_2562): Nitrogen regulation protein NR(II) (EC 2.7.3.-); ntrC (Gmet_2563): Nitrogen regulation protein NR(I), Fis family.
- Gmet_0693-glnK1-amtB. Site: TGCTTATATAATGTGCA at -349 (score 5). Genes: Gmet_0693: Conserved hypothetical protein; glnK1 (Gmet_0694): Nitrogen regulatory protein P-II; amtB (Gmet_0695): Ammonium transporter.
- nifEN. Site: TGCATAAAATGTGTGCA at -217 (score 4.9). Genes: nifEN (Gmet_0669): Nitrogenase FeMo-cofactor scaffold and assembly protein.
- gdhA. Site: TGCCGCAAATTCGGGCA at -152 (score 4.5). Genes: gdhA (Gmet_1186): NADP-specific glutamate dehydrogenase (EC 1.4.1.4).
